Organism: Clostridium bolteae ATCC BAA-613
Source: RegPrecise 3
Regulator type: RNA regulatory element
Size: 6 genes in 1 operons
Method: comparative genomics reconstruction; positions are relative to the first gene's start codon

Regulated operons:
- nikA-nikB-nikC-dppD-dppD-metE. Element: CGAACATAACCGTAT... at -325 (score 104.9). Genes: nikA (CLOBOL_07302): nickel ABC transporter, periplasmic nickel-binding protein; nikB (CLOBOL_07303): nickel ABC transporter, permease subunit NikB; nikC (CLOBOL_07304): nickel ABC transporter, permease subunit NikC; dppD (CLOBOL_07305): oligopeptide transport ATP-binding protein OppD; dppD (CLOBOL_07306): oligopeptide transport ATP-binding protein OppD; metE (CLOBOL_07307): hypothetical protein.

Regulon: Cobalamin regulon
Biological process: Cobalamin biosynthesis
Effector: Adenosylcobalamin
Regulator family: RF00174
Regulog: Cobalamin - Clostridiaceae
